Glycerophospholipid metabolism in Burkholderia ambifaria (strain MC40-6)

Class: Membrane lipid metabolism

Member: Glycerol-3-phosphate dehydrogenase [NAD(P)+], gene gpsA (BamMC406_2770), UniProt B1YNA2, EC 1.1.1.94
  dihydroxyacetone phosphate + NADH + H(+) => sn-glycerol 3-phosphate + NAD(+) [RHEA:11092]
  dihydroxyacetone phosphate + NADPH + H(+) => sn-glycerol 3-phosphate + NADP(+) [RHEA:11096]
  Location: Cytoplasm
  Evidence for the pathway: by sequence model
